# TNNI3K (TNNI3 interacting kinase)

Organism: Homo sapiens
Source: CollecTRI2
Regulator class: candidate transcription cofactor
Content: signed links from curated resources and from text mining of abstracts (ExTRI2); counts in brackets are statements of an increase or a decrease

Activated targets (2):
- BAX (BCL2 associated X, apoptosis regulator): ExTRI2; PMID 34136567
- CASP3 (caspase 3): ExTRI2; PMID 34136567

Repressed targets (1):
- BCL2 (BCL2 apoptosis regulator): ExTRI2; PMID 34136567
